Reactions recorded in ECMDB (Escherichia coli K-12 MG1655)

2-Octaprenyl-6-hydroxyphenol + S-adenosyl-L-methionine => Hydrogen ion + S-Adenosylhomocysteine + 2-methoxy-6-(all-trans-octaprenyl)phenol (PW_R003719)
3-demethylubiquinol-8 + S-adenosyl-L-methionine => Hydrogen ion + S-Adenosylhomocysteine + Ubiquinol 8 + Ubiquinol-8 (PW_R003723)
Hydrogen ion + NADPH + Oxygen + 2-methoxy-6-(all-trans-octaprenyl)phenol => Water + NADP + 2-Octaprenyl-6-methoxy-1,4-benzoquinol (PW_R003720)
2-Octaprenyl-6-methoxy-1,4-benzoquinol + S-adenosyl-L-methionine => S-Adenosylhomocysteine + Hydrogen ion + 6-Methoxy-3-methyl-2-all-trans-octaprenyl-1,4-benzoquinol (PW_R003721)
2-Demethylmenaquinol 8 + S-adenosyl-L-methionine => Hydrogen ion + S-Adenosylhomocysteine + Menaquinol 8 (PW_R005240)
5-Amino-1-(5-phospho-D-ribosyl)imidazole-4-carboxylate <=> 5-Phosphoribosyl-5-carboxyaminoimidazole (PMID 21988831)
Oxygen + Reduced acceptor + 6-Methoxy-3-methyl-2-all-trans-octaprenyl-1,4-benzoquinol => Water + oxidized electron acceptor + 3-demethylubiquinol-8 (PW_R003722)
3-Hydroxycinnamic acid + Hydrogen ion + NADH + Oxygen => NAD + Water + 2-Hydroxy-3-(4-hydroxyphenyl)propenoic acid (PW_R005155)
Cinnamic acid + NADH + Oxygen <=> cis-3-(3-Carboxyethenyl)-3,5-cyclohexadiene-1,2-diol + NAD (PW_R003835)
NADH + Oxygen + 3-phenylpropanoate <=> NAD + cis-3-(Carboxy-ethyl)-3,5-cyclo-hexadiene-1,2-diol (PW_R003836)
NADH + Oxygen + 3-phenylpropanoate <=> NAD + Cis-3-(3-carboxyethyl)-3,5-cyclohexadiene-1,2-diol (PW_R003837)
Hydrocinnamic acid + NADH + Oxygen <=> NAD + cis-3-(Carboxy-ethyl)-3,5-cyclo-hexadiene-1,2-diol (PW_R003850)
trans-Octadec-2-enoyl-CoA + Water + Trans-Octadec-2-enoyl-CoA => Coenzyme A + Hydrogen ion + Elaidic acid (PW_R003838)
Citraconic acid + Water => Citramalic acid (PW_R003844)
Water + UDP-2,3-Bis(3-hydroxytetradecanoyl)glucosamine <=> 2 Hydrogen ion + 2,3-Bis(3-hydroxytetradecanoyl)-beta-D-glucosaminyl 1-phosphate + Uridine 5'-monophosphate (R04549; PMID 21988831)
PE(17:0/16:0) + PG(16:0/16:0) => Ethanolamine + CL(17:0cycw7c/18:1(9Z)/17:0cycw7c/17:0cycw7c) (PW_R004380)
PE(16:0/18:0) + PG(16:0/17:0) => Ethanolamine + CL(17:0cycw7c/18:1(9Z)/17:0cycw7c/19:0cycv8c) (PW_R004385)
a [protein]-(L-serine/L-threonine) + Adenosine triphosphate => a [protein]-(L-serine/L-threonine) phosphate + Adenosine diphosphate + Hydrogen ion + ADP (PW_R005138)
Cobinamide + Adenosine triphosphate => Adenosyl cobinamide + Triphosphate (PW_R005139)
Cobalamin + Adenosine triphosphate + vitamin B12 => coenzyme B12 + Triphosphate + Polyphosphate (PW_R005145)
Adenosine triphosphate + Cobalamin + vitamin B12 => Triphosphate + Adenosylcobalamin (PW_R005176)
Adenosyl cobinamide + Adenosine triphosphate => Adenosine diphosphate + Hydrogen ion + adenosylcobinamide phosphate + ADP (PW_R005140)
adenosylcobinamide phosphate + Guanosine triphosphate + Hydrogen ion => Pyrophosphate + Adenosylcobinamide-GDP (PW_R005141)
Dimethylbenzimidazole + nicotinate beta-D-ribonucleotide + Nicotinamide ribotide => Hydrogen ion + Nicotinic acid + N1-(5-Phospho-a-D-ribosyl)-5,6-dimethylbenzimidazole (PW_R005142)
Adenosine triphosphate + L-Cysteine + tRNA(Cys) <=> Adenosine monophosphate + L-Cysteinyl-tRNA(Cys) + Pyrophosphate (R03650; PMID 21988831)
N1-(5-Phospho-a-D-ribosyl)-5,6-dimethylbenzimidazole + Adenosylcobinamide-GDP => Hydrogen ion + GMP + Adenosylcobalamin 5'-phosphate (PW_R005143)
Adenosylcobalamin 5'-phosphate + Water => Phosphate + coenzyme B12 (PW_R005144)
Fructose 6-phosphate + NADH + Hydrogen ion <=> NAD + Mannitol 1-phosphate (PW_R005148)
Acetyl-CoA + L-Glutamic acid + L-Glutamate <=> N-Acetyl-L-alanine + Coenzyme A + Hydrogen ion + N-Acetylglutamic acid (PW_R005149)
Pseudouridine + Adenosine triphosphate => Pseudouridine 5'-phosphate + Adenosine diphosphate + Hydrogen ion + ADP (PW_R005150)
Pseudouridine 5'-phosphate + Water => Uracil + D-ribofuranose 5-phosphate (PW_R005151)
Guanosine triphosphate => Cyclic pyranopterin monophosphate + Pyrophosphate (PW_R005152)
Cyclic pyranopterin monophosphate + Water + thiocarboxylated small subunit of molybdopterin synthase => 4 Hydrogen ion + 2 thiocarboxylated small subunit of molybdopterin synthase + Molybdopterin (PW_R005153)
Molybdopterin + Adenosine triphosphate + Hydrogen ion => Pyrophosphate + Adenylyl-molybdopterin (PW_R005154)
Hydrogen ion + L-Lysine <=> Cadaverine + Carbon dioxide (R00462; PMID 22102590, 21988831)
Water + 5,10-Methenyltetrahydrofolate <=> N10-Formyl-THF + Hydrogen ion (R01655; PMID 22102590, 21988831)
NAD + cis-3-(3-Carboxyethenyl)-3,5-cyclohexadiene-1,2-diol => NADH + Hydrogen ion + 2-Hydroxy-3-(4-hydroxyphenyl)propenoic acid (PW_R005157)
2-Hydroxy-3-(4-hydroxyphenyl)propenoic acid + Oxygen => Hydrogen ion + 2-Hydroxy-6-ketononatrienedioate (PW_R005158)
2-Hydroxy-6-ketononatrienedioate + Water => Hydrogen ion + Fumaric acid + 2-Hydroxy-2,4-pentadienoate (PW_R005159)
2-oxopent-4-enoate + 2-Hydroxy-2,4-pentadienoate => Water + 4-hydroxy-2-oxopentanoate + 4-Hydroxy-2-oxopentanoate (PW_R005161)
4-hydroxy-2-oxopentanoate + 4-Hydroxy-2-oxopentanoate => Pyruvic acid + Acetaldehyde (PW_R005162)
Acetaldehyde + Coenzyme A + NAD => Hydrogen ion + NADH + Acetyl-CoA (PW_R005163)
S-adenosyl-L-methionine + Hydrogen ion => Carbon dioxide + S-Adenosylmethioninamine (PW_R005165)
Putrescine + S-Adenosylmethioninamine => Spermidine + Hydrogen ion + 5'-S-methyl-5'-thioadenosine (PW_R005166)
L-Threonine + NAD => Hydrogen ion + NADH + L-2-Amino-3-oxobutanoic acid (PW_R005168)
L-2-Amino-3-oxobutanoic acid + Coenzyme A => Acetyl-CoA + Glycine (PW_R005169)
5,10-Methylene-THF + NADP <=> 5,10-Methenyltetrahydrofolate + NADPH + Hydrogen ion (R01220; PMID 22102590, 21988831)
Adenosine triphosphate + Nitrogen + 6 a reduced flavodoxin + Water <=> Phosphate + Adenosine diphosphate + an oxidized flavodoxin + 2 Ammonia + ADP (PW_R005170)
Acetyl-CoA + Dihydrolipoamide <=> Coenzyme A + S-Acetyldihydrolipoamide (PW_R005172)
Succinyl-CoA + Dihydrolipoamide => Coenzyme A + (S)-Succinyldihydrolipoamide (PW_R005173)
L-Tyrosine + NADPH + S-adenosyl-L-methionine => Hydrogen ion + NADP + L-Methionine + 5'-Deoxyadenosine + p-Cresol + 2-iminoacetate (PW_R005174)
7,8-dihydroneopterin 3'-triphosphate + Water => Acetaldehyde + Triphosphate + 2 Hydrogen ion + 6-Carboxy-5,6,7,8-tetrahydropterin (PW_R005178)
7-Deaza-7-carboxyguanine + Adenosine triphosphate + Ammonium => Water + Phosphate + Adenosine diphosphate + Hydrogen ion + 7-Cyano-7-carbaguanine + ADP (PW_R005180)
7-Cyano-7-carbaguanine + 3 Hydrogen ion + 2 NADPH => 2 NADP + 7-Aminomethyl-7-carbaguanine (PW_R005181)
7-Cyano-7-carbaguanine + 3 Hydrogen ion + 2 NADPH => Queuine + 2 NADP (PW_R005182)
7-Aminomethyl-7-carbaguanine + tRNA guanine => 7-aminomethyl-7-deazaguanosine34 in tRNA + Guanine (PW_R005183)
7-aminomethyl-7-deazaguanosine34 in tRNA + S-adenosyl-L-methionine => Hydrogen ion + L-Methionine + Adenine + epoxyqueuosine (PW_R005185)
6,7-Dihydropteridine + 3 Hydrogen ion + NADH <=> NAD + Tetrahydropteridine (PMID 21988831)
Curcumin + Hydrogen ion + NADPH + curcumin => NADP + Dihydrocurcumin (PW_R005204)
Dihydrocurcumin + Hydrogen ion + NADPH => Tetrahydrocurcumin + NADP (PW_R005205)